Ortholog: UDP-N-acetylglucosamine 4,6-dehydratase
KEGG ortholog K24336
Symbol: elg1, pglF, lea1
EC: 4.2.1.115, 4.2.1.135

Reactions catalysed:
  UDP-N-acetyl-alpha-D-glucosamine <=> UDP-2-acetamido-2,6-dideoxy-beta-L-arabino-hexos-4-ulose + H2O (R09697)
  UDP-N-acetyl-alpha-D-glucosamine <=> UDP-2-acetamido-4-dehydro-2,6-dideoxyglucose + H2O (R10266)

Pathways:
  O-Antigen nucleotide sugar biosynthesis (map00541)
  Metabolic pathways (map01100)
  Biosynthesis of nucleotide sugars (map01250)

Modules:
  CMP-8eLeg5Ac7Ac biosynthesis, UDP-GlcNAc => CMP-8eLeg5Ac7Ac (M01008)
  CMP-Leg5Ac7Ala biosynthesis, UDP-GlcNAc => CMP-Leg5Ac7Ala (M01012)

Functional classification:
  Enzymes > 4. Lyases > 4.2  Carbon-oxygen lyases > 4.2.1  Hydro-lyases > 4.2.1.115  UDP-N-acetylglucosamine 4,6-dehydratase (configuration-inverting)
  Enzymes > 4. Lyases > 4.2  Carbon-oxygen lyases > 4.2.1  Hydro-lyases > 4.2.1.135  UDP-N-acetylglucosamine 4,6-dehydratase (configuration-retaining)

Cross-references:
  COG: COG0451

References:
  Perepelov AV et al. Structure of the O-antigen and characterization of the O-antigen gene cluster of Escherichia coli O108 containing 5,7-diacetamido-3,5,7,9-tetradeoxy-L-glycero-D-galacto-non-2-ulosonic (8-epilegionaminic) acid. Biochemistry (Mosc) 75:19-24 (2010) doi:10.1134/s0006297910010037
  DebRoy C et al. Comparison of O-Antigen Gene Clusters of All O-Serogroups of Escherichia coli and Proposal for Adopting a New Nomenclature for O-Typing. PLoS One 11:e0147434 (2016) doi:10.1371/journal.pone.0147434
  Li X et al. Structural and genetic characterization of the O-antigen of Escherichia coli O161 containing a derivative of a higher acidic diamino sugar, legionaminic acid. Carbohydr Res 345:1581-7 (2010) doi:10.1016/j.carres.2010.04.008
  McDonald ND et al. Structural and functional characterization of a modified legionaminic acid involved in glycosylation of a bacterial lipopolysaccharide. J Biol Chem 293:19113-19126 (2018) doi:10.1074/jbc.RA118.004966
